Organism: Homo sapiens
Source: miRTarBase
Content: experimentally tested microRNA to target interactions; genes are those of the organism named

Weak evidence from HITS-CLIP, PMID 23313552 (1):
- CTNNBIP1 (catenin beta interacting protein 1)

Weak evidence from HITS-CLIP, PMID 23824327 (4):
- PLXDC1 (plexin domain containing 1)
- SCARB1 (scavenger receptor class B member 1)
- ZSWIM1 (zinc finger SWIM-type containing 1)
- ATP6V0E1 (ATPase H+ transporting V0 subunit e1)

Weak evidence from PAR-CLIP, PMID 20371350 (3):
CDK6, SUSD1, RAB40C

Weak evidence from PAR-CLIP, PMID 23446348 (2):
CHIC1, SPPL2A

Weak evidence from PAR-CLIP, PMID 23592263 (2):
ATP5F1A, SSBP2

Weak evidence from PAR-CLIP, PMID 24398324 (1):
- NEURL1B (neuralized E3 ubiquitin protein ligase 1B)

Weak evidence from PAR-CLIP, PMID 26701625 (5):
- SLC43A2 (solute carrier family 43 member 2)
- SOCS7 (suppressor of cytokine signaling 7)
- ARHGAP35 (Rho GTPase activating protein 35)
- FN3K (fructosamine 3 kinase)
- COL1A1 (collagen type I alpha 1 chain)

Weak evidence from PAR-CLIP, PMID 27292025 (1):
- RPA1 (replication protein A1)

microRNA: hsa-miR-5091
